The Notch signaling pathway
Turn It Down a Notch. Francesca A. Carrieri, et al. Front Cell Dev Biol. 2016;4:151. PMC5241280, Figure 2

(A) The Notch signaling pathway. In the Golgi, after being glycosylated by members of the Fringe family, pre-Notch is cleaved by a Furin-like convertase into the extracellular and intracellular domains (termed the S1 cleavage), resulting in a heterodimeric receptor with non-covalently associated domains that is transported to the plasma membrane. The Fringe modifications introduced in the Golgi affect sensitivity of the receptor on the signal-receiving cell to the DSL (Delta-Serrate-Lag2) ligands, in the signal-sending cell. Following ligand-receptor interaction, trans-endocytosis of the Notch extracellular domain, by the signal-sending cell, exposes the second so called S2 cleavage site, facilitating intramembranous cleavage by an ADAM (a disintegrin and metalloproteinase domain) protease, in the extracellular domain. S2 cleavage, in turns, exposes the S3 proteolytic cleavage site within the transmembrane domain, which is cleaved by the γ-secretase complex and liberates the intracellular domain of Notch (NICD), allowing it to translocate to the nucleus and thus activate transcription of target genes. In order to prevent inappropriate signaling from the pool of Notch that has not been activated by ligand, Notch receptor is continuously internalized into early endosomes and thus degraded. (B) Zoom-in into the nucleus of the signal-receiving cell (A). Once released into the nucleus, NICD binds the DNA-binding protein CSL as well as the SKIP protein. The trimeric complex thus recruits Mastermind-like protein (MAM), which recruits additional co-activators (not shown), required for the transcriptional regulation of Notch target gene expression. Kinases, such as CDK8 and GSK3β, phosphorylate (p) NICD on its PEST domain, rendering it susceptible to recognition by Fbxw7 E3 ligase, leading to ubiquitination (Ub) and subsequent degradation by the proteasome. In the absence of NICD, CSL associates with transcriptional co-repressors blocking Notch target gene activation. Target genes are repressed until more NICD is produced to re-initiate a new cycle of target gene expression. (C) Notch ligands and receptors. In the signal-receiving cell, the four mammalian Notch receptors (Notch1-4) are represented. They are expressed on the cell surface as heterodimers and characterized by epidermal growth factor (EGF)-like and LIN repeats in their extracellular region. The intracellular domain includes an RBP-Jκ-associated molecule (RAM) domain, seven ankyrin (ANK) repeats, two nuclear localization signals (NLS), a transactivation (TAD) domain (lacking in Notch3 and Notch4), and a Proline-, Glutamate-, Serine-, and Threonine-rich (PEST) domain. The five Notch ligands (Delta-like 1, 3, and 4 and Jagged 1 and 2) are represented on the surface of the signal-sending cell. Each ligand contains an EGF-like repeat region and a conserved domain DSL (Delta/Serrate/Lag). A conserved cysteine-rich (CR) domain is also present on Jagged1 and Jagged2. The DOS (Delta and OSM-11) domain, containing two atypical EGF repeats, is part of Dll1, JAG1 and JAG2 ligands. (D) SCFFbxw7 E3 ubiquitin ligase complex representation. The upper part of the figure shows Fbxw7 domains: a conserved dimerization motif, which mediates dimerization of the SCF complex and thus facilitates ubiquitin conjugation; the F-box, which binds the SCF complex through Skp1; the WD40, containing three specific amino acid residues, which binds the phosphorylated substrate. In the bottom part of the figure the SCFFbxw7 complex is schematically represented. In general, in the ubiquitin system, three enzymes are involved in the signaling cascade: the ubiquitin-activating E1, the ubiquitin-conjugating E2 and an E3 ubiquitin ligase. The first step is ATP-dependent and involves the binding of ubiquitin to E1. Ubiquitin is then activated and transferred to E2. The ubiquitin-E2 complex then interacts with a specific E3 (SCFFbxw7, refer to main text for a description), which recognizes the substrate (phosphorylated NICD, in this case) and facilitates transfer of the ubiquitin molecules to the substrate, leading to substrate degradation by the 26S proteasome.
